Target: BRAF
Organism: Homo sapiens
Identifier: P15056
Protein name: Serine/threonine-protein kinase B-raf

Regulation collected from pathway and interaction resources:
BRAF (Serine/threonine-protein kinase B-raf) inhibits BRAF [DIP, HINT, HPRD, HPRD-phos, IntAct, Kinexus, Lit-BM-17, NetPath, PhosphoSite, SIGNOR, dbPTM, iPTMnet; PMID 19727074, 25437913, 15035987, 16858395, 17145850, 17192257, 1748651, 18287029, 18676143, 19371126, 19764794, 19864136, 20823850, 21211972, 21251822, 21341678, 21536432, 21802293, 22169110, 22335519, 22376051, 22510884, 22534450, 22537109, 22883026, 22954737, 23398453, 23685672, 23906342, 24042006, 24675381, 24900315, 25155755, 25430902, 26208524, 26343583, 26396681, 26466569, 26916115, 26996308, 27085672, 27246618, 27571413, 28557458, 29107542, 29407977, 31059256, 31312411, 31581174, 31604311, 31988522, 32778845, 32873792, 32970425, 33780623, 34958586, 35078985, 36878151, 36963492, 7935374, 17924679, 20068231, 20230923, 35512704, 1508179, 17979178, 19223544, 27345148, 31929109, 18220336]
HRAS (GTPase HRas) activates BRAF [BioGRID, DIP, HINT, HPRD, InnateDB, IntAct, KEGG, KEGG-MEDICUS, Lit-BM-17, NCI-PID, SIGNOR, SPIKE, SignaLink3, Wang; PMID 7706312, 24441586, 26165597, 8668348, 10545207, 16803888, 22605333, 33961781, 34591642, 9154803, 35512704, 12917261, 12932319, 1386920, 14970219, 15710605, 16135787, 17563371, 18567582, 19541618, 19933846, 8073291, 8601312, 18098337, 21779497, 17145710, 18988627, 23331499]
MAP2K1 (Dual specificity mitogen-activated protein kinase kinase 1) acts on BRAF [DIP, HINT, HPRD, InnateDB, IntAct, KEGG, Lit-BM-17, PhosphoPoint; PMID 23934108, 25437913, 15485920, 16810323, 19371126, 20212043, 24746704, 25155755, 25600339, 26496610, 31015455, 31581174, 31988522, 32707033, 33961781, 34470822, 35078985, 35271311, 37516774, 8621729, 9733801, 7731720, 8157000, 8394352, 35512704, 16888650, 17979178, 18332145]
KRAS (GTPase KRas) activates BRAF [HINT, IntAct, KEGG-MEDICUS, NCI-PID, NetPath, SIGNOR, SignaLink3, Wang; PMID 33961781, 37516774, 35512704, 19223544, 12917261, 12932319, 1386920, 14970219, 15710605, 16135787, 17563371, 18567582, 19541618, 19933846, 8073291, 8601312, 21779497, 17635919, 23331499]
NRAS (GTPase NRas) activates BRAF [BioGRID, CA1, Cui2007, HINT, IntAct, KEGG, KEGG-MEDICUS, NCI-PID, SIGNOR, Wang; PMID 9368069, 7935411, 21478863, 32707033, 34591642, 35512704, 12917261, 12932319, 1386920, 14970219, 15710605, 16135787, 17563371, 18567582, 19541618, 19933846, 8073291, 8601312, 21779497]
RAF1 (RAF proto-oncogene serine/threonine-protein kinase) acts on BRAF [DIP, HINT, HPRD, InnateDB, IntAct, NetPath, RLIMS-P, Reactome, Wang; PMID 20130576, 23934108, 26466569, 15035987, 16364920, 16803888, 20141835, 22169110, 22510884, 23680146, 25155755, 33961781, 37045861, 11325826, 35512704, 1971006, 16093354]
YWHAZ (14-3-3 protein zeta/delta) inhibits BRAF [DOMINO, HINT, HPRD, IntAct, KEGG-MEDICUS, LMPID, SPIKE, Wang; PMID 15324660, 15161933, 17353931, 26496610, 31581174, 31988522, 32707033, 32970425, 33961781, 35078985, 35271311, 8668348, 35512704, 8601312, 17145710]
AKT1 (RAC-alpha serine/threonine-protein kinase) inhibits BRAF [HINT, HPRD, HPRD-phos, Kinexus, Lit-BM-17, NetworKIN, PhosphoPoint, PhosphoSite, SIGNOR, iPTMnet, phosphoELM; PMID 10869359, 11410590, 18452278, 18669648, 19651622, 20058876, 20068231, 20230923, 11510412, 14688280, 17570479, 25241761]
MAPK1 (Mitogen-activated protein kinase 1) inhibits BRAF [HINT, HPRD, Kinexus, NCI-PID, PhosphoPoint, PhosphoSite, REACH, Reactome, SIGNOR, Wang, dbPTM, iPTMnet, phosphoELM; PMID 18567582, 26285778, 14654779, 16508002, 15664191, 19541618, 19933846, 21478863, 29335436, 8621729, 19710016]
SGK1 (Serine/threonine-protein kinase Sgk1) inhibits BRAF [HPRD, HPRD-phos, PhosphoPoint, PhosphoSite, REACH, SIGNOR, dbPTM, iPTMnet, phosphoELM; PMID 10869359, 11410590, 18452278, 18669648, 19651622, 20058876, 20068231, 20230923, 20919962, 17192257]
YWHAB (14-3-3 protein beta/alpha) inhibits BRAF [BioGRID, HINT, HPRD, IntAct, KEGG-MEDICUS, Lit-BM-17, SPIKE, Wang; PMID 10931830, 12620389, 15324660, 17353931, 24255178, 32707033, 33961781, 35271311, 35512704, 17145710]
YWHAH (14-3-3 protein eta) activates (majority of sources) or inhibits BRAF [CA1, Cui2007, HINT, HPRD, IntAct, KEGG-MEDICUS, Wang; PMID 10931830, 7744815, 8085158, 8085159, 32707033, 33961781, 35271311, 36931259, 8668348, 35512704]
RHEB (GTP-binding protein Rheb) inhibits BRAF [HINT, HPRD, HPRD-phos, InnateDB, PhosphoSite, Wang, iPTMnet, phosphoELM; PMID 12214276, 15150271, 16803888, 18452278, 18669648, 18691976, 19651622, 20068231, 20166139]
KSR1 (Kinase suppressor of Ras 1) activates (majority of sources) or inhibits BRAF [ACSN, InnateDB, NCI-PID, SIGNOR, Wang; PMID 17613518, 18332145, 12932319, 15710605, 19541618, 19933846, 8601312, 29433126]
MAPK3 (Mitogen-activated protein kinase 3) inhibits BRAF [HPRD, Kinexus, NCI-PID, PhosphoSite, Reactome, SIGNOR, Wang, iPTMnet, phosphoELM; PMID 16508002, 21135229, 14654779, 15664191, 19541618, 19933846, 21478863, 8621729]
RAP1A (Ras-related protein Rap-1A) activates BRAF [BioGRID, CA1, Cui2007, HINT, HPRD, KEGG, NCI-PID, SIGNOR, Wang; PMID 16507992, 12446733, 9094716, 9560161, 10454553, 26280580, 11278445, 24290981]
YWHAG (14-3-3 protein gamma) inhibits BRAF [DOMINO, HINT, HPRD, IntAct, KEGG-MEDICUS, SPIKE, Wang; PMID 15324660, 17353931, 32707033, 33961781, 35271311, 36931259, 17145710]
YWHAQ (14-3-3 protein theta) inhibits BRAF [HINT, HPRD, IntAct, KEGG-MEDICUS, SPIKE, Wang; PMID 15324660, 17353931, 32707033, 33961781, 8668348, 35512704, 16713569]
MAP2K2 (Dual specificity mitogen-activated protein kinase kinase 2) acts on BRAF [HINT, HPRD, IntAct, KEGG, PhosphoPoint; PMID 24746704, 25600339, 32707033, 33961781, 8668348, 35512704]
ARAF (Serine/threonine-protein kinase A-Raf) acts on BRAF [HINT, IntAct, Lit-BM-17, PhosphoPoint, Reactome; PMID 20130576, 33961781, 25241761, 35512704, 17979178]
IQGAP1 (Ras GTPase-activating-like protein IQGAP1) activates BRAF [DIP, HINT, NCI-PID, NetPath, Wang; PMID 17563371, 18567582, 14970219, 16135787, 8073291]
PAK1 (Serine/threonine-protein kinase PAK 1) activates BRAF [HPRD, KEGG-MEDICUS, Kinexus, PhosphoNetworks, PhosphoSite, REACH, iPTMnet, phosphoELM; PMID 10205168, 15710605, 17192257, 33931501, 25733387]
YWHAE (14-3-3 protein epsilon) inhibits BRAF [HINT, IntAct, KEGG-MEDICUS, Wang; PMID 32707033, 33961781, 35271311, 35512704, 36931259]
RAP1B (Ras-related protein Rap-1b) activates BRAF [NCI-PID, SignaLink3, Wang; PMID 11278445, 9560161, 12446733, 23331499]
AKT3 (RAC-gamma serine/threonine-protein kinase) inhibits BRAF [HPRD, PhosphoSite, SIGNOR, Sparser, iPTMnet, phosphoELM; PMID 10869359, 11293329, 19493313]
PRKAA1 (5'-AMP-activated protein kinase catalytic subunit alpha-1) acts on BRAF [PhosphoSite, RLIMS-P, Sparser, iPTMnet; PMID 10660530, 24095280, 31929109]
PRKCA (Protein kinase C alpha type) activates BRAF [KEGG-MEDICUS, NCI-PID, SPIKE, Wang; PMID 12917261, 1386920, 16810323]
PRKCB (Protein kinase C beta type) activates BRAF [KEGG-MEDICUS, NCI-PID, NetworKIN, Wang; PMID 17570479, 12917261, 1386920]
PEBP1 (Phosphatidylethanolamine-binding protein 1) activates BRAF [SignaLink3; PMID 10490027, 23331499]
PRKACA (cAMP-dependent protein kinase catalytic subunit alpha) activates (majority of sources) or inhibits BRAF [CA1, Cui2007, HPRD, HPRD-phos, PhosphoPoint, PhosphoSite, SIGNOR, Wang, iPTMnet, phosphoELM; PMID 10931830, 11510412]
RIT1 (GTP-binding protein Rit1) activates BRAF [NCI-PID, SIGNOR, Wang; PMID 15632082, 23791108]
SGK2 (Serine/threonine-protein kinase Sgk2) acts on BRAF [HPRD, PhosphoPoint, PhosphoSite, phosphoELM; PMID 10869359, 11410590]
SGK3 (Serine/threonine-protein kinase Sgk3) acts on BRAF [HPRD, PhosphoPoint, PhosphoSite, phosphoELM; PMID 10869359, 11410590]
AKT2 (RAC-beta serine/threonine-protein kinase) inhibits BRAF [SIGNOR, iPTMnet; PMID 10869359]
KSR2 (Kinase suppressor of Ras 2) activates BRAF [SIGNOR; PMID 29433126]
MRAS (Ras-related protein M-Ras) activates BRAF [HPRD, Wang; PMID 12138204]
PAK2 (Serine/threonine-protein kinase PAK 2) activates BRAF [SPIKE, Wang; PMID 20936779]
PIN1 (Peptidyl-prolyl cis-trans isomerase NIMA-interacting 1) activates BRAF [NCI-PID, SPIKE, Wang; PMID 19933846]
PPP1CA (Serine/threonine-protein phosphatase PP1-alpha catalytic subunit) activates BRAF [SIGNOR; PMID 29335436]
PPP5C (Serine/threonine-protein phosphatase 5) acts on BRAF [HINT, Reactome; PMID 36446791]
PRMT5 (Protein arginine N-methyltransferase 5) acts on BRAF [dbPTM; PMID 21917714]
RIT2 (GTP-binding protein Rit2) activates BRAF [NCI-PID, Wang; PMID 16157584]
RNF149 (E3 ubiquitin-protein ligase RNF149) inhibits BRAF [SIGNOR; PMID 22628551]
Signalling regulators without a cited paper, each inhibits BRAF: CDKN1B [Wang]
Signalling regulators without a cited paper, each activates BRAF: GNAI1, RAC1 [Cui2007, Wang]; MAP2, PAK4, PPP2CA, PPP2R1A, PPP2R2B, RRAS [Wang]; MRAS+PPP1CA+SHOC2, MRAS+PPP1CB+SHOC2, MRAS+PPP1CC+SHOC2 [KEGG-MEDICUS]; PRKCG [KEGG-MEDICUS, Wang]; RRAS2 [KEGG, Wang]; TERF2IP [Cui2007, KEGG, Wang]
Signalling regulators without a cited paper, each acts on BRAF: PDK1, PRKX, PRKY [HPRD, PhosphoSite, phosphoELM]
FOXP3 (Forkhead box protein P3) regulates transcription of BRAF [HTRIdb; PMID 20554955]
YY1 (Transcriptional repressor protein YY1) induces transcription of BRAF [ORegAnno, DoRothEA confidence D; PMID 22951020]
hsa-miR-143 targets the mRNA of BRAF [miRTarBase; PMID 23128394]
hsa-miR-145 targets the mRNA of BRAF [miRTarBase; PMID 23128394]
hsa-miR-193;hsa-miR-193a targets the mRNA of BRAF [miRTarBase; PMID 34288281]
hsa-miR-524-5p targets the mRNA of BRAF [miRTarBase; PMID 33142243]
hsa-miR-579-3p targets the mRNA of BRAF [miRTarBase; PMID 27503895]
53302361 inhibits BRAF [SIGNOR; PMID 32069833]
Small molecules without a cited paper, each acts on BRAF: 10184653, 10288191, 11167602, 11625818, 11626560, 11707110, 123631, 13342, 135565082, 15951529, 16222096, 176870, 208908, 216239, 23725625, 24826799, 25126798, 25161177, 3062316, 31703, 3385, 42611257, 44462760, 44631912, 46220502, 49803313, 49806720, 49846579, 50922675, 5291, 5311, 5328940, 5330286, 5352062, 56649450, 60750, 60838, 60953, 6442177, 6450551, 66558664, 6918289, 6918837, 71496458, 71621331, 71731823, 9823820, 9911830, 9915743, 9931954 [CancerDrugsDB]
Phosphorylation at Ser147 by BRAF [HPRD, KEA, PhosphoSite; PMID 17192257]
Phosphorylation at Ser151 by MAPK1 [NCI-PID, REACH, Reactome, SIGNOR; PMID 14654779, 15664191, 19541618, 19933846, 21478863, 29335436]; MAPK3 [NCI-PID, PhosphoSite, Reactome, SIGNOR; PMID 14654779, 15664191, 19541618, 19933846, 21478863]; BRAF [HPRD, KEA, PhosphoSite, phosphoELM; PMID 17192257, 20068231]
Phosphorylation at Ser364 by AKT3 [SIGNOR, Sparser; PMID 10869359, 19493313]; AKT2 [SIGNOR; PMID 10869359]
Phosphorylation at Ser365 by SGK1 [HPRD, KEA, PhosphoSite, dbPTM, phosphoELM; PMID 10869359, 11410590, 18452278, 18669648, 19651622, 20058876, 20068231, 20230923, 17192257]; AKT1 [HPRD, KEA, PhosphoSite, SIGNOR, phosphoELM; PMID 10869359, 11410590, 18452278, 18669648, 19651622, 20058876, 20068231, 20230923, 14688280]; SGK2 [HPRD, KEA, PhosphoSite, phosphoELM; PMID 10869359, 11410590]; SGK3 [HPRD, KEA, PhosphoSite, phosphoELM; PMID 10869359, 11410590]; AKT3 [HPRD, PhosphoSite, phosphoELM]; PDK1 [HPRD, PhosphoSite, phosphoELM]
Phosphorylation at Thr373 by BRAF [HPRD, KEA, PhosphoSite, RLIMS-P, phosphoELM; PMID 17192257, 20068231, 20230923, 1508179]
Phosphorylation at Thr401 by MAPK1 [HPRD, NCI-PID, PhosphoSite, Reactome, phosphoELM; PMID 14654779, 15664191, 19541618, 19933846]; MAPK3 [HPRD, NCI-PID, PhosphoSite, Reactome, phosphoELM; PMID 14654779, 15664191, 19541618, 19933846]
Phosphorylation at Ser419 by BRAF [HPRD, KEA, PhosphoSite, phosphoELM; PMID 17192257, 17924679]
Phosphorylation at Ser428 by AKT3 [SIGNOR, Sparser; PMID 10869359, 19493313]; AKT2 [SIGNOR; PMID 10869359]
Phosphorylation at Ser429 by AKT1 [HPRD, KEA, PhosphoSite, SIGNOR, phosphoELM; PMID 10869359, 11510412]; PRKACA [HPRD, PhosphoSite, SIGNOR, phosphoELM; PMID 11510412]; AKT3 [HPRD, PhosphoSite, phosphoELM]; PDK1 [HPRD, PhosphoSite, phosphoELM]; PRKX [HPRD, PhosphoSite, phosphoELM]; PRKY [HPRD, PhosphoSite, phosphoELM]
Phosphorylation at Ser430 by PRKACA [HPRD, KEA, PhosphoSite; PMID 11510412]
Phosphorylation at Thr440 by AKT2 [SIGNOR; PMID 10869359]
Phosphorylation at Ser446 by RHEB [HPRD, KEA, PhosphoSite, phosphoELM; PMID 16803888, 18452278, 18669648, 18691976, 19651622, 20068231, 20166139]; PAK1 [HPRD, KEA, PhosphoNetworks, PhosphoSite, REACH, phosphoELM; PMID 10205168, 15710605, 17192257, 25733387]
Phosphorylation at Ser465 by BRAF [SIGNOR; PMID 31929109]
Phosphorylation at Ser467 by BRAF [SIGNOR; PMID 31929109]
Phosphorylation at Ser614 by BRAF [PhosphoSite, RLIMS-P, SIGNOR; PMID 27345148]
Methylation at Arg671 by PRMT5 [dbPTM; PMID 21917714]
Phosphorylation at Ser729 by PRKAA1 [PhosphoSite, RLIMS-P, Sparser; PMID 24095280]
Phosphorylation at Ser750 by BRAF [HPRD, KEA, PhosphoSite, phosphoELM; PMID 17192257]
Phosphorylation at Thr753 by MAPK1 [KEA, NCI-PID, PhosphoSite, REACH, Reactome, SIGNOR, dbPTM; PMID 16508002, 14654779, 15664191, 19541618, 19933846, 29335436, 8621729, 19710016]; MAPK3 [KEA, NCI-PID, PhosphoSite, Reactome, SIGNOR; PMID 16508002, 14654779, 15664191, 19541618, 19933846, 8621729]
Binding partners, no direction known: HSP90AB1 [HINT, IntAct, Lit-BM-17; PMID 36446791, 22939624, 35512704, 17979178]; MAP3K1 [HINT, IntAct, SPIKE; PMID 16810323, 16888650]; PRKCE [HINT, HPRD, SPIKE; PMID 16810323, 21625473]; TERF1 [SPIKE; PMID 20936779]

Intercellular roles and location: intracellular, plasma membrane, receptor
SIGNOR pathways: Acute Myeloid Leukemia; Colorectal Carcinoma; EGFR Signaling; GPCR_CRC; GPCR_HCC; Glioblastoma Multiforme; Hepatocellular Tumor; IL6 Signaling; Inhibition of Apoptosis; Luminal Breast Cancer; Malignant Melanoma; Mitochondrial dynamics in T cell exhaustion; Non-small-cell lung cancer (NSCLC); Noonan syndrome; PI3K/AKT Signaling; Pancreatic ductal adenocarcinoma (PDA); Rhabdomyosarcoma; T cell activation; Thyroid cancer; VEGF Signaling
NetPath pathways: B cell receptor (BCR); Corticotropin-releasing hormone (CRH); Epidermal growth factor receptor (EGFR); Prolactin; T Cell Receptor (TCR)
SignaLink pathways: Receptor tyrosine kinase